Protein lipoylation via exogenous pathway in Salmonella paratyphi A (strain ATCC 9150 / SARB42)

Class: Protein modification

Sub-pathway: protein N(6)-(lipoyl)lysine from lipoate
Step 1 of 2: Lipoate-protein ligase A, gene lplA (SPA4386), UniProt Q5PK29, EC 6.3.1.20
  L-lysyl-[lipoyl-carrier protein] + (R)-lipoate + ATP = N(6)-[(R)-lipoyl]-L-lysyl-[lipoyl-carrier protein] + AMP + diphosphate + H(+) [RHEA:49288]
  Location: Cytoplasm
  Evidence for the pathway: by sequence model
Step 2 of 2: Lipoate-protein ligase A, gene lplA (SPA4386), UniProt Q5PK29, EC 6.3.1.20
  L-lysyl-[lipoyl-carrier protein] + (R)-lipoate + ATP = N(6)-[(R)-lipoyl]-L-lysyl-[lipoyl-carrier protein] + AMP + diphosphate + H(+) [RHEA:49288]
  Location: Cytoplasm
  Function: Catalyzes both the ATP-dependent activation of exogenously supplied lipoate to lipoyl-AMP and the transfer of the activated lipoyl onto the lipoyl domains of lipoate-dependent enzymes.
  Evidence for the pathway: by sequence model
